Organism: Streptococcus equi subsp. zooepidemicus (strain H70)

Sub-pathway: L-threonine from L-aspartate
Step 4 of 5: Homoserine kinase, gene thrB (SZO_09000), UniProt C0MEX3, EC 2.7.1.39
  L-homoserine + ATP = O-phospho-L-homoserine + ADP + H(+) [RHEA:13985]
  Location: Cytoplasm
  Function: Catalyzes the ATP-dependent phosphorylation of L-homoserine to L-homoserine phosphate.
  Evidence for the pathway: by sequence model

Pathway: L-threonine biosynthesis (amino-acid biosynthesis) in Streptococcus equi subsp. zooepidemicus (strain H70).
